PHB1
Organism: Homo sapiens
Identifier: P35232
Protein name: Prohibitin 1

Regulation collected from pathway and interaction resources:
TP53 (Cellular tumor antigen p53) activates PHB1 [HINT, HPRD, IntAct, SIGNOR, SPIKE; PMID 14500729, 20134482, 16319068, 24380853, 16918502, 16713569]
RAF1 (RAF proto-oncogene serine/threonine-protein kinase) acts on PHB1 [HINT, HPRD, InnateDB, PhosphoPoint, SPIKE; PMID 10523633, 16041367, 24568222, 16189514]
INSR (Insulin receptor) acts on PHB1 [PhosphoSite, Sparser, iPTMnet; PMID 22124450, 19854158, 24347342]
KIT (Mast/stem cell growth factor receptor Kit) activates PHB1 [PhosphoSite, REACH, SIGNOR, Sparser; PMID 19238206, 32169072, 32380783]
MAP3K10 (Mitogen-activated protein kinase kinase kinase 10) acts on PHB1 [HPRD, PhosphoPoint, SPIKE; PMID 9629920, 16713569]
AKT1 (RAC-alpha serine/threonine-protein kinase) acts on PHB1 [PhosphoSite, iPTMnet; PMID 32665357]
MYC (Myc proto-oncogene protein) induces transcription of PHB1 [DoRothEA-A, HTRI, HTRIdb, RegNetwork, TFactS, TRED, DoRothEA confidence A; PMID 11983916, 12695333]
VDR (Vitamin D3 receptor) induces transcription of PHB1 [TRRUST, DoRothEA confidence D; PMID 16849588, 17207617]
FOXP3 (Forkhead box protein P3) regulates transcription of PHB1 [HTRIdb; PMID 20554955]
HDAC1 (Histone deacetylase 1) represses transcription of PHB1 [TRRUST; PMID 21152868]
HDAC2 (Histone deacetylase 2) represses transcription of PHB1 [TRRUST; PMID 21152868]
MYCN (N-myc proto-oncogene protein) induces transcription of PHB1 [HTRI, HTRIdb, DoRothEA confidence D; PMID 16093321]
STAT3 (Signal transducer and activator of transcription 3) induces transcription of PHB1 [ExTRI, NTNU.Curated, TRRUST, DoRothEA confidence D; PMID 17324931]
STAT6 (Signal transducer and activator of transcription 6) regulates transcription of PHB1 [PAZAR; PMID 21828071]
hsa-miR-27a targets the mRNA of PHB1 [miRTarBase, miRecords; PMID 18789835, 22505583, 24133204, 25777779, 25915942]
hsa-miR-26a-5p targets the mRNA of PHB1 [miRTarBase; PMID 23870455]
hsa-miR-27b targets the mRNA of PHB1 [miRTarBase; PMID 24133204]
hsa-miR-361-3p targets the mRNA of PHB1 [ncRDeathDB; PMID 25501599]
hsa-miR-361-5p targets the mRNA of PHB1 [ncRDeathDB; PMID 25501599]
Phosphorylation at Tyr114 by INSR [PhosphoSite, Sparser; PMID 19854158, 24347342]
Phosphorylation at Thr258 by AKT1 [PhosphoSite]
Phosphorylation at Tyr259 by KIT [PhosphoSite, REACH, SIGNOR, Sparser; PMID 32169072, 32380783]
Binding partners, no direction known: ANXA2 [HPRD, Lit-BM-17, SPIKE; PMID 12628297, 16189514]; HDAC1 [HPRD, SPIKE; PMID 12466959, 16713569]; NCOR1 [HPRD, SPIKE; PMID 12466959, 16713569]; RB1 [HPRD, InnateDB, SPIKE; PMID 10376528, 10523633, 15485920, 16189514]; RBL1 [HPRD, InnateDB, SPIKE; PMID 10376528, 10523633, 16189514]; RBL2 [HPRD, InnateDB, Lit-BM-17; PMID 10376528, 10523633]; SMARCA4 [DIP, HPRD; PMID 12065415]; XPO1 [HPRD, SPIKE; PMID 16319068, 17145710]

Intercellular roles and location: extracellular, intracellular, plasma membrane